Automatic matches of the figure's words to Homo sapiens gene names (unchecked): NLRP3, MPO, CCL21, CXCL8, TLR4, TLR2

Caption: Inflammatory response patterns of neutrophils, macrophages, and natural killer cells in Porphyromonas gingivalis infection. (a) Neutrophil inflammatory response: P. gingivalis activates neutrophils, releasing inflammatory mediators including serine proteases, phosphatase, and ROS; P. gingivalis-LPS induces excessive NETs, activating the IL-17/Th17 axis and MEK/ERK phosphorylation to elevate ROS; NETs synergize with NF-κB to upregulate NLRP3/IL-1β, amplifying inflammation. (b) Macrophage inflammatory response: P. gingivalis-LPS and fimbriae activate TLR2/4, triggering the MEK/ERK and NF-κB signaling pathways; P. gingivalis-membrane DNA binds TLR9; excessive NO and intracellular ROS are generated; P. gingivalis induces macrophage M1 polarization, driving the release of pro-inflammatory mediators. (c) NK cells inflammatory response: P. gingivalis-LPS binds TLR2, activating inflammatory signaling pathways or upregulating IFN-I, thereby promoting NKs activation; P. gingivalis enhances interactions between macrophages, DCs, and NKs, amplifying inflammatory cascades.All arrows in this figure represent cascade reactions or downstream products. Abbreviations: Th17, T helper 17 cell; ERK1, extracellular signal-regulated kinase 1; ERK2, extracellular signal-regulated kinase 2; MPO, myeloperoxidase; AIM2, absent in melanoma 2; MDA, malondialdehyde; STAT4, signal transducer and activator of transcription 4; STAT5, signal transducer and activator of transcription 5; MEK, mitogen-activated protein kinase kinase; IKKα, inhibitor of κB kinase alpha; IKKβ, inhibitor of κB kinase beta; IKKγ, inhibitor of κB kinase gamma; NLRP3, NLR family pyrin domain containing 3; Ub, ubiquitin; IκB, inhibitor of nuclear factor κB; p50, nuclear factor NF-κB p50 subunit; p65/c-Rel, nuclear factor NF-κB p65 subunit/proto-oncogene c-Rel; NETs, neutrophil extracellular traps; IL-18, interleukin-18; IL-4, interleukin-4; IL-10, interleukin-10; IL-12, interleukin-12; TGF-β, transforming growth factor beta; TNF-β, tumor necrosis factor beta; IFN-I, type I interferon; DC, dendritic cell; NK, natural killer cell; TLR3/4/7/9, Toll-like receptor 3/4/7/9; MyD88, myeloid differentiation primary response 88. Created with BioRender.com and based on the work of [9,115,117,120,121]
Paper: Periodontitis and Chronic Liver Disease: Mechanistic Insights Focusing on Porphyromonas gingivalis—A Narrative Review. Yue Ying, et al. Microorganisms. 2026 Apr;14(4). PMC13119447, F2
Pathway figure: Inflammatory response patterns of neutrophils, macrophages, and natural killer cells in Porphyromonas gingivalis infection
